L-lysyl(27)-[histone H3] (cpd42903) in ModelSEED biochemistry

Formed in:
- 2 O2 + 2 2-Oxoglutarate + N(6),N(6)-dimethyl-L-lysyl(27)-[histone H3] <=> 2 CO2 + 2 Succinate + 2 Formaldehyde + L-lysyl(27)-[histone H3] (rxn56399)
- O2 + 2-Oxoglutarate + N(6)-methyl-L-lysyl(27)-[histone H3] <=> CO2 + Succinate + Formaldehyde + L-lysyl(27)-[histone H3] (rxn56407)
Consumed in:
- 3 S-Adenosyl-L-methionine + L-lysyl(27)-[histone H3] <=> 3 S-Adenosyl-homocysteine + 3 H+ + N(6),N(6),N(6)-trimethyl-L-lysyl(27)-[histone H3] (rxn54842)
- S-Adenosyl-L-methionine + L-lysyl(27)-[histone H3] <=> S-Adenosyl-homocysteine + H+ + N(6)-methyl-L-lysyl(27)-[histone H3] (rxn54843)
- 2 S-Adenosyl-L-methionine + L-lysyl(27)-[histone H3] <=> 2 S-Adenosyl-homocysteine + 2 H+ + N(6),N(6)-dimethyl-L-lysyl(27)-[histone H3] (rxn55688)